Pantothenate kinase 1 (Aldose 1-epimerase, Solyc02g087800.2, UniProt K4BBT6)

Organism: not recorded
Copies in the complex: 2

Function
Converts alpha-aldose to the beta-anomer.